Pathway figure: Proposed biosynthetic pathway for scopularide A using emericellamide and W493-B as models [,]
Paper: Identification of the Scopularide Biosynthetic Gene Cluster in Scopulariopsis brevicaulis. Mie Bech Lukassen, et al. Mar Drugs. 2015 Jul;13(7):4331-4343. PMC4515620, Figure 5
